Organism: Baumannia cicadellinicola subsp. Homalodisca coagulata

Sub-pathway: 1-deoxy-D-xylulose 5-phosphate from D-glyceraldehyde 3-phosphate and pyruvate
Step 1 of 1: 1-deoxy-D-xylulose-5-phosphate synthase, gene dxs (BCI_0275), UniProt Q1LTI9, EC 2.2.1.7
  D-glyceraldehyde 3-phosphate + pyruvate + H(+) = 1-deoxy-D-xylulose 5-phosphate + CO2 [RHEA:12605]
  Cofactors: Mg(2+), thiamine diphosphate
  Function: Catalyzes the acyloin condensation reaction between C atoms 2 and 3 of pyruvate and glyceraldehyde 3-phosphate to yield 1-deoxy-D-xylulose-5-phosphate (DXP).
  Evidence for the pathway: by sequence model

Pathway: 1-deoxy-D-xylulose 5-phosphate biosynthesis (metabolic intermediate biosynthesis) in Baumannia cicadellinicola subsp. Homalodisca coagulata.
